Pathway: L-rhamnose metabolism
Organism: Paraburkholderia phytofirmans (strain DSM 17436 / LMG 22146 / PsJN) (Burkholderia phytofirmans)

Class: Carbohydrate metabolism

Member: L-rhamnose mutarotase, gene rhaM (Bphyt_5686), UniProt B2TFM4, EC 5.1.3.32
  alpha-L-rhamnose = beta-L-rhamnose [RHEA:25584]
  Location: Cytoplasm
  Evidence for the pathway: by sequence model
